Relations of Homo sapiens MIR1250 in Comparative Toxicogenomics Database, through Pathway Commons

MIR1250 is affected by benzo[a]pyrene [PMID 27901495].